# choline kinase
KEGG ortholog K25657
Symbol: licA
EC: 2.7.1.32

## Reactions catalysed
* ATP + Choline <=> ADP + Choline phosphate (R01021)

## Pathways
* Teichoic acid biosynthesis (map00552)

## Functional classification
* Enzymes > 2. Transferases > 2.7  Transferring phosphorus-containing groups > 2.7.1  Phosphotransferases with an alcohol group as acceptor > 2.7.1.32  choline kinase

## Cross-references
* COG: COG0510
* GO: 0004103

## References
* Wang L et al. Structural and enzymatic characterization of the choline kinase LicA from Streptococcus pneumoniae. PLoS One 10:e0120467 (2015) doi:10.1371/journal.pone.0120467
